# 1,2-Octanediol
KEGG compound C14273
Also called: 1,2-Dihydroxyoctane

## Properties
* Formula: C8H18O2
* Exact mass: 146.1307
* Mol weight: 146.23

## Classification
* Lipids > FA  Fatty acyls > FA05 Fatty alcohols

## Cross-references
* CAS: 1117-86-8
* PubChem: 17395273
* ChEBI: 34056
* LIPIDMAPS: LMFA05000089
* NIKKAJI: J103.154F
